TNFSF10 (Homo sapiens): relations recorded in Comparative Toxicogenomics Database
This database curates links between chemicals and genes. Its gene-to-gene pairs are inferred by rule, often only because both genes are linked to the same chemical, so the cited papers may not show a direct effect.

TNFSF10 catalyses a step that precedes the step catalysed by ABCC11 [PMID 11750847, 17237272]; ABCC5 [PMID 11750847, 15897250]; HIF1A [PMID 11750847, 17066447]; IL1B [PMID 20971099, 23711929].
TNFSF10 changes the state of AKT1 [PMID 30817944]; APOB [PMID 11750847, 32535746]; APOC3 [PMID 11750847, 32535746]; ATP5PF [PMID 15949477, 20971099, 23711929]; BAK1 [PMID 17909059]; BAX [PMID 11750847, 17909059, 19097688]; BCL2 [PMID 17136320, 20971099, 23711929]; BID [PMID 10568827, 10779637, 10891390, 11750847, 12414664, 12780785 and 42 more]; CASP1 [PMID 11750847, 15162350]; CASP10 [PMID 924610, 9242610, 9311998, 11717445, 16319225, 16980609 and 1 more]; CASP2 [PMID 19939880]; CASP3 [PMID 10779637, 11750847, 12203115, 12414664, 15120327, 15282376 and 58 more]; CASP6 [PMID 11750847, 15572759, 18497562, 19939880]; CASP7 [PMID 11750847, 15572759, 17909059, 19939880, 26544897]; CASP8 [PMID 8681376, 9311998, 9501089, 10783243, 10894160, 10894161 and 36 more]; CASP9 [PMID 11750847, 12203115, 15546879, 15572759, 16199534, 16489027 and 18 more]; CDKN1A [PMID 11750847, 15489892]; CES2 [PMID 11750847, 16963839]; CTSB [PMID 11750847, 19816940]; CXCL8 [PMID 11750847, 35147423]; CYCS [PMID 20097879, 21771726]; DFFA [PMID 15572759]; E2F4 [PMID 11750847, 27129209]; EGR1 [PMID 11750847, 18757417]; EIF4E [PMID 11750847, 15611226].
TNFSF10 changes the state of EIF4EBP1 [PMID 11750847, 15611226]; EP300 [PMID 11750847, 27129209]; GAPDH [PMID 11750847, 17169984]; HBB [PMID 11750847, 17169984]; IL18 [PMID 11750847, 15162350]; IL2 [PMID 20971099, 22429591, 23711929]; IL6 [PMID 11750847, 35147423]; KRT18 [PMID 11750847, 15754201]; LMNA [PMID 11750847, 18497562]; MMP2 [PMID 11929863, 17561096, 20971099, 23711929]; MTOR [PMID 30817944]; MVP [PMID 11750847, 15750632]; NCL [PMID 11750847, 17169984]; NFKB1 [PMID 11750847, 16637064]; NFKBIA [PMID 19261616, 19509267]; NFYA [PMID 11750847, 27129209]; NFYB [PMID 11750847, 27129209]; PARP1 [PMID 11750847, 12780785, 12902978, 15572759, 15896711, 15996812 and 34 more]; PRNP [PMID 19697239, 20971099, 23711929]; PTK2 [PMID 10568827, 10779637, 10891390, 11750847, 12414664, 12780785 and 45 more]; RELA [PMID 11750847, 16637064]; SP1 [PMID 11750847, 15489892]; THBS1 [PMID 11750847, 18757417]; TP53 [PMID 11750847, 15489892, 16963839, 17136320, 18779317, 19010883 and 6 more]; UBE2C [PMID 11750847, 27129209].
TNFSF10 changes the state of XIAP [PMID 17909059, 19100720]; YBX1 [PMID 11750847, 15750632].
TNFSF10 controls consumption of ethanol [PMID 20971099].
TNFSF10 controls expression of ABCB1; AIFM1 [PMID 17707539]; ANXA5 [PMID 18377872]; BAD [PMID 19643600]; BAK1 [PMID 18226269, 19509267]; BAX [PMID 16489027, 17767197, 18226269, 19497411, 19509267, 30817944]; BBC3 [PMID 19509267]; BCL2 [PMID 16489027, 17767197, 18226269, 19497411, 19509267, 19643600 and 4 more]; BCL2L1 [PMID 16489027, 17909059, 18226269, 19509267, 20804743, 21252285]; BCL2L11 [PMID 19509267]; BID [PMID 12780785, 16951203]; BIN1; BIRC2 [PMID 19643600, 20804743, 29247770]; BIRC3 [PMID 19643600, 20804743, 29247770]; BIRC5 [PMID 17410615, 18483385, 19643600, 21252285]; CASP10 [PMID 30817944]; CASP3 [PMID 20403343, 29792947, 30817944]; CASP8 [PMID 17767197, 29792947, 30817944]; CASP9 [PMID 29792947, 30817944]; CCND1 [PMID 18226269, 19509267]; CDKN1A [PMID 15930312, 18226269, 19509267]; CDKN1B [PMID 18226269]; CFLAR [PMID 17659339, 17767197, 17909059, 19100720, 19643600, 20097879 and 3 more]; CHUK [PMID 16450389]; CTNNB1 [PMID 19100720].
TNFSF10 controls expression of CXCL8 [PMID 18226269, 19509267, 19643600]; DDIT3 [PMID 24612139, 26203587, 30817944]; DIABLO [PMID 12902978]; EGFR [PMID 21252285]; HIF1A [PMID 19509267]; IKBKB [PMID 16450389]; IKBKG [PMID 16450389]; IL6 [PMID 19509267]; MCL1 [PMID 17909059, 19100720]; MMP2 [PMID 18226269]; MMP9 [PMID 18226269]; PARP1; PLAU [PMID 18226269]; PMAIP1 [PMID 19509267]; PTGS2 [PMID 18226269]; RELA [PMID 19643600]; TNFRSF10A [PMID 18226269, 19509267, 25930665]; TNFRSF10B [PMID 18226269, 19509267, 20623264, 24612139, 25417048, 25531448 and 4 more]; TNFRSF10C [PMID 17767197]; TNFRSF10D [PMID 17767197]; TP53 [PMID 30817944]; TP63 [PMID 21252285]; VDAC1; VEGFA [PMID 18226269, 19509267]; XIAP [PMID 15993848, 17410615, 19497411, 19643600, 20804743].
TNFSF10 controls production of 5-fluorouracil [PMID 11750847]; reactive nitrogen species [PMID 20971099]; reactive oxygen species [PMID 20971099, 23711929].
TNFSF10 has its expression controlled by AKT1 [PMID 17283156]; BLVRA [PMID 15741166]; FOXO3 [PMID 26470730]; IFNA1 [PMID 20370541]; IFNA13 [PMID 20370541]; IFNG; INS [PMID 28628672]; IRF1; MIR184 [PMID 35690295]; NFATC1 [PMID 21603612]; NFATC2 [PMID 21603612]; NFATC3 [PMID 21603612]; NFATC4 [PMID 21603612]; PIK3CA [PMID 20453058]; SP1 [PMID 21603612]; TGFB1 [PMID 16242776]; TNF [PMID 30096344]; TP53 [PMID 12851490, 19106633].
TNFSF10 has its state changed by AQP7 [PMID 11972053, 32406909]; AQP9 [PMID 11972053, 19341753, 32406909]; AS3MT [PMID 28537708, 32406909]; CTSL [PMID 23968587, 32406909]; GSTO1 [PMID 16930657, 32406909]; PNP [PMID 12928150, 19248796, 32406909]; SLC31A1 [PMID 21037225, 25594011]; SLCO1B1 [PMID 16479312, 32406909].
TNFSF10 is affected by (-)-demecolcine [PMID 23649840]; (-)-epigallocatechin 3-gallate [PMID 16084531, 22079256]; 1-naphthyl isothiocyanate [PMID 27344345]; 17beta-estradiol [PMID 19619570, 20106945, 20660070, 21185374, 23373633, 24349563 and 1 more]; 2,2',4,4',5,5'-hexachlorobiphenyl [PMID 20638727]; 2,2',4,4'-Tetrabromodiphenyl ether [PMID 27589474]; 2,3,7,8-tetrachlorodibenzodioxine [PMID 11007951, 11489354, 12167310, 14718643, 15310856, 19520675 and 6 more]; 2,3-dimethoxynaphthalene-1,4-dione [PMID 17547211]; 2-trans,6-trans,10-trans-geranylgeranyl diphosphate [PMID 21910007]; 3-isobutyl-1-methyl-7H-xanthine [PMID 28628672]; 4-\{[(5,5,8,8-tetramethyl-5,6,7,8-tetrahydronaphthalen-2-yl)carbonyl]amino\}benzoic acid [PMID 15703382]; 5-aza-2'-deoxycytidine [PMID 17283156, 21771726]; 5-azacytidine [PMID 18829727]; 5-fluorouracil [PMID 16373718, 19106633, 20876774, 34151400]; 8'-apo-beta,psi-caroten-8'-al [PMID 17034753]; 9-cis-retinoic acid [PMID 16449964]; Aroclor 1254 [PMID 16934159, 17851650]; Arsenic [PMID 11134558, 19962721, 24525453, 25304211, 32525701]; Arsenic Trioxide [PMID 12851490, 16434995, 17530438, 20458559, 20471514, 20953137 and 2 more]; CGP 52608 [PMID 28238834]; Calcimycin [PMID 21603612]; Copper [PMID 30911355]; Docetaxel [PMID 18404675]; FREE Fe [PMID 20368581]; Glucose [PMID 31655124].
TNFSF10 is affected by Glutathione ethyl ester [PMID 25619640]; Glyphosate [PMID 31295307, 35897073]; Gold [PMID 36057382]; Ilimaquinone [PMID 24930757]; Iron [PMID 20368581]; L-ascorbic acid [PMID 17639512, 23711929]; LY294002 [PMID 21179458]; Lactic Acid [PMID 30851411]; Lasiocarpine [PMID 30465738]; Mercury [PMID 17547211]; N(alpha)-methyl-L-tryptophan [PMID 31054353]; N,N-dimethylformamide [PMID 18063697]; N-(2-aminoethyl)-5-chloroisoquinoline-8-sulfonamide [PMID 15520213]; N-acetyl-L-cysteine [PMID 16084531, 20971099, 23711929, 25034532, 25619640, 26203587 and 1 more]; N-nitrosodimethylamine [PMID 17849272]; Panduratin A [PMID 16497706]; Pentoxifylline [PMID 18851957, 20804743]; Protolichesterinic acid [PMID 22063921]; Resveratrol [PMID 17823925, 18222423, 18454317, 20097879, 21179458, 23452621]; Ro 31-8220 [PMID 17283156]; S-(1,2-dichlorovinyl)-L-cysteine [PMID 35811015]; SB 203580 [PMID 19497411, 34599545]; Selenium [PMID 19244175]; Silver [PMID 24462830]; Tanshinone I [PMID 26203587].
TNFSF10 is affected by Trolox [PMID 20971099, 23711929]; Vicanicin [PMID 22063921]; Vincristine [PMID 23649840]; Vitamin D metabolite [PMID 20368581]; Vitamin E [PMID 19244175]; Y-27632 [PMID 20878077]; [6]-Shogaol [PMID 25619640]; acetylsalicylic acid [PMID 16199534, 18483385, 21171083]; aflatoxin B1 [PMID 27153756]; all-trans-retinoic acid [PMID 11385504, 15703382, 16085646, 16140955, 16242776, 23830798 and 1 more]; aluminium oxide [PMID 23132795]; alvocidib [PMID 16820931, 16951203]; amiloride [PMID 15607733, 16059913]; amiodarone [PMID 21292685]; anthra[1,9-cd]pyrazol-6(2H)-one [PMID 17545621, 20403343]; antimony(0) [PMID 17547211]; aripiprazole [PMID 31476115]; aristolochic acid A [PMID 33212167]; arsenite(3-) [PMID 32406909]; atazanavir sulfate [PMID 33819548]; beauvericin [PMID 29203277]; benzo[a]pyrene [PMID 22951985, 27901495]; bepridil [PMID 21292685]; beta-carotene [PMID 17034753]; bisphenol A [PMID 21786754, 28628672, 29718440, 30903817].
TNFSF10 is affected by bisphenol F [PMID 33476716]; bortezomib [PMID 12902978, 17172406, 17326159, 17510429, 17659339, 19100720 and 4 more]; brefeldin A [PMID 17326159]; bromoacetate [PMID 19753638]; cadmium atom [PMID 17547211, 21120746, 35301059, 37325564]; cadmium dichloride [PMID 12634122, 15501611, 17547211, 23741332, 33453195]; cannabinoid [PMID 31250491]; cantharidin [PMID 27113412]; capsaicin [PMID 19939880, 22150557, 22200406]; carboxy-PTIO [PMID 20971099]; casticin [PMID 27862857]; celastrol [PMID 20605676, 25477506]; chelator [PMID 30911355]; chenodeoxycholic acid [PMID 33819548]; chromium atom [PMID 17547211]; chrysazin [PMID 21126053]; chrysin [PMID 21195158]; cibenzoline [PMID 21292685]; cisplatin [PMID 16638878, 20623264, 20856198, 20876774, 21037225, 21152876 and 4 more]; copper(II) sulfate [PMID 19549813]; crocidolite asbestos [PMID 24160326]; curcumin [PMID 15713895, 16101141, 23452621]; cycloheximide [PMID 11007951]; cyclosporin A [PMID 20106945, 21603612, 22147139, 23711929, 25562108, 27989131 and 2 more]; cylindrospermopsin [PMID 23726867].
TNFSF10 is affected by cytarabine [PMID 18549619, 19194470]; daunorubicin [PMID 17204177]; deoxycholic acid [PMID 33819548]; desferrioxamine B [PMID 35690295]; dexamethasone [PMID 16144937, 17070682, 28628672]; diallyl disulfide [PMID 30677442]; diallyl trisulfide [PMID 28571773]; dichromium trioxide [PMID 12634122]; dicrotophos [PMID 28302478]; dihydroxyacetone [PMID 32506039]; dioxygen [PMID 23452621]; dipotassium bis[mu-tartrato(4-)]diantimonate(2-) trihydrate [PMID 17547211]; disodium selenite [PMID 16705456]; diuron [PMID 35967413]; doxorubicin [PMID 19106633, 25896364, 29803840]; ethanol [PMID 26470730]; ethyl methanesulfonate [PMID 23649840]; ethylene glycol bis(2-aminoethyl)tetraacetic acid [PMID 22200406]; fluoride salt [PMID 19962721]; formaldehyde [PMID 23649840]; genistein [PMID 19497411, 23452621]; gingerol [PMID 25034532]; glycochenodeoxycholic acid [PMID 33819548]; glycocholic acid [PMID 33819548]; glycodeoxycholic acid [PMID 33819548].
TNFSF10 is affected by indometacin [PMID 28628672]; irinotecan [PMID 16373718]; isotretinoin [PMID 18769122]; ketoconazole [PMID 15703382]; lead diacetate [PMID 12634122]; leflunomide [PMID 28988120]; lipopolysaccharide [PMID 10975854, 25843059, 35811015]; lovastatin [PMID 17928957]; luteolin [PMID 16140950]; methotrexate [PMID 17696278, 21678067]; methyl methanesulfonate [PMID 23649840]; methyltestosterone [PMID 27344345]; mevalonic acid [PMID 21910007]; mifepristone [PMID 17070682]; mithramycin [PMID 21603612]; nefazodone [PMID 33819548]; nickel atom [PMID 23195993]; nickel dichloride [PMID 17312168, 17547211]; nickel sulfate [PMID 18651567]; okadaic acid [PMID 16059913]; orlistat [PMID 18796435, 21406729]; oxaliplatin [PMID 16373718]; ozone [PMID 17095637, 31476115]; paclitaxel [PMID 15907983]; panobinostat [PMID 21791302].
TNFSF10 is affected by paracetamol [PMID 21420995, 29067470, 33387578, 33819548]; perfluorononanoic acid [PMID 32588087]; perfluorooctane-1-sulfonic acid [PMID 27153767, 32588087, 33138996, 33772556]; perfluorooctanoic acid [PMID 19162173, 27153767, 32588087, 33772556, 37738295]; phenobarbital [PMID 19159669]; phorbol 13-acetate 12-myristate [PMID 21603612]; potassium chromate [PMID 22079256]; potassium dichromate [PMID 17547211]; progesterone [PMID 18070364, 20660070]; propylparaben [PMID 24481588]; pyrethrins [PMID 35321623]; quartz [PMID 27917503]; quercetin [PMID 17548900, 17639512, 17876056, 18377872, 20096292, 21632981 and 6 more]; quinolin-8-ol [PMID 21632981]; rebaudioside A [PMID 31655124]; ribavirin [PMID 12637521]; sanguinarine [PMID 24345465]; silicon dioxide [PMID 25895662, 27917503]; silver molecular entity [PMID 30096344]; simvastatin [PMID 21910007]; sodium arsenite [PMID 12634122, 12727804, 15028728, 15741166, 17545621, 19822182 and 2 more]; sodium dodecyl sulfate [PMID 31734321]; sorafenib [PMID 20071162, 21750559]; steviol [PMID 31655124]; stevioside [PMID 31655124].
TNFSF10 is affected by styrene [PMID 24086524]; succimer [PMID 26378955]; sulforaphane [PMID 29792947]; sulindac [PMID 21171083]; tamibarotene [PMID 15498508, 15703382]; tartrazine [PMID 33819548]; temozolomide [PMID 31758290]; tert-butyl hydroperoxide [PMID 15336504, 35690295]; testosterone enanthate [PMID 17440010]; thalidomide [PMID 16531263]; thiophenes [PMID 16140955]; tofacitinib [PMID 25487280]; triclosan [PMID 34681664]; troglitazone [PMID 16820965, 19631733]; urethane [PMID 28818685]; valproic acid [PMID 21771726, 29154799]; vorinostat [PMID 17410615, 18025281, 19509267, 19643600, 19737941]; zearalenone [PMID 27757495]; zidovudine [PMID 20370541].
TNFSF10 is in a complex with FOXO3; G3BP1; RORA; SP1.